Organism: Salmonella schwarzengrund (strain CVM19633)

Member: Anaerobic nitric oxide reductase transcription regulator NorR, gene norR (SeSA_A2990), UniProt B4TT16
  Function: Required for the expression of anaerobic nitric oxide (NO) reductase, acts as a transcriptional activator for at least the norVW operon. Activation also requires sigma-54.
  Evidence for the pathway: by sequence model
Member: Nitric oxide reductase FlRd-NAD(+) reductase, gene norW (SeSA_A2992), UniProt B4TT18, EC 1.18.1.-
  2 reduced [nitric oxide reductase rubredoxin domain] + NAD(+) + H(+) = 2 oxidized [nitric oxide reductase rubredoxin domain] + NADH [RHEA:42960]
  Cofactors: FAD
  Location: Cytoplasm
  Function: One of at least two accessory proteins for anaerobic nitric oxide (NO) reductase. Reduces the rubredoxin moiety of NO reductase.
  Evidence for the pathway: by sequence model

Pathway: nitric oxide reduction (nitrogen metabolism) in Salmonella schwarzengrund (strain CVM19633).
